Pathway figure: FosB-mediated regulation of ECM genes by mechanical signaling in bladder smooth muscle
Paper: FosB Regulates Stretch-Induced Expression of Extracellular Matrix Proteins in Smooth Muscle. Aruna Ramachandran, et al. Am J Pathol. 2011 Dec;179(6):2977-2989. PMC3260854, F6
Candidate Homo sapiens genes, from OCR of the figure and alias matching: TNC, JUN, FOSB

Caption: A model of FosB-mediated regulation of ECM genes by mechanical signaling in bladder smooth muscle. Exposure to acute bladder wall distension in vivo causes an increase in expression of AP-1 family proteins. The expression of FosB and c-Jun, in particular, is enhanced, along with an increase in JNK-dependent phosphorylation (P) (and activation) of c-Jun. Jun∼FosB dimers formed subsequent to stretch bind to the promoters of ECM and matricellular genes, such as TNC and CTGF, increasing their mRNA and protein expression. TNC and CTGF are secreted into the ECM and trigger a pro-inflammatory and profibrotic response in the bladder wall. PI3K, phosphatidylinositol 3-kinase pathway inhibitor.
